MNXR129751: UMP/CMP kinase

Reaction: Cidofovir monophosphate (MNXM163339) + ADP (MNXM40333) = ATP (MNXM3) + cidofovir anhydrous (MNXM736628)
Not balanced or not checked.
EC numbers: 2.7.4.14 (UMP/CMP kinase)

The same reaction in each source database:
- SABIO-RK 10476: ATP + Cidofovir = ADP + Cidofovir monophosphate
